Organism: Pseudomonas sp. (strain EST1001)

Sub-pathway: 5-oxo-4,5-dihydro-2-furylacetate from catechol
Step 1 of 3: Catechol 1,2-dioxygenase, gene pheB, UniProt P31019, EC 1.13.11.1
  catechol + O2 => cis,cis-muconate + 2 H(+) [RHEA:23852]
  Cofactors: Fe(3+)

Pathway: beta-ketoadipate pathway (aromatic compound metabolism) in Pseudomonas sp. (strain EST1001).
